Protoheme biosynthesis in Haemophilus influenzae (strain PittEE)

Class: Porphyrin-containing compound metabolism

Sub-pathway: protoheme from protoporphyrin-IX
Step 1 of 1: Ferrochelatase, gene hemH (CGSHiEE_06240), UniProt A5UCU6, EC 4.98.1.1
  heme b + 2 H(+) = protoporphyrin IX + Fe(2+) [RHEA:22584]
  Location: Cytoplasm
  Evidence for the pathway: by sequence model
